Estetrol (USAN)
KEGG drug D11513
Also called: Estetrol anhydrous

[Properties]
  Formula: C18H24O4
  Exact mass: 304.1675
  Mol weight: 304.38

[Efficacy]
  Replenisher (estrogen), Estrogen receptor agonist

[Targets]
  NR3A (ESR)

[Pathways of the targets]
  Estrogen signaling pathway (hsa04915)

[Classification]
  Target-based classification of drugs > Nuclear receptors > Estrogen like receptors > Estrogen receptor > NR3A (ESR)

[Comment]
  Prevention of pregnancy and treatment of menopause VMS (vasomotor symptoms) and VVA (vulvar-vaginal atrophy)
  Same as: C22548
  Chemical structure group: DG03027

[Cross-references]
  CAS: 15183-37-6
  PubChem: 384585489
  PDB-CCD: 4OH[PDBj]
